Regulator: CyclinE1/CDK3
Type: complex
Organism: Homo sapiens
Identifier: SIGNOR-C546
Members: CCNE1, CDK3

Targets:
- CyclinE1/CDK3 (complex) up-regulates G1/S_transition (phenotype) (indirect). PMID 37104883
- CyclinE1/CDK3 (complex) up-regulates the activity of LIN9 by phosphorylation at Thr96. PMID 24475316
- CyclinE1/CDK3 (complex) acts, with unknown effect, on CABLES1 by phosphorylation at Ser273. PMID 11733001